A drug group

The drug group described above: Human menopausal gonadotrophin
KEGG drug group DG00472

Members:
- D02692  Menotropins (USAN); Human menopausal gonadotrophin (JP18); Gonadoryl (JAN)  <JP>
- D06459  Purified human menopausal gonadotrophin (JAN)  <JP>

Comment:
- ATC code: G03GA02
